Organism: Escherichia coli O157:H7 (strain EC4115 / EHEC)

Member: Bifunctional polymyxin resistance protein ArnA, gene arnA (ECH74115_3396), UniProt B5YXP8, EC 2.1.2.13, 1.1.1.305
  UDP-alpha-D-glucuronate + NAD(+) = UDP-beta-L-threo-pentopyranos-4-ulose + CO2 + NADH [RHEA:24702]
  UDP-4-amino-4-deoxy-beta-L-arabinose + (6R)-10-formyltetrahydrofolate = UDP-4-deoxy-4-formamido-beta-L-arabinose + (6S)-5,6,7,8-tetrahydrofolate + H(+) [RHEA:24706]
  Evidence for the pathway: by sequence model
Member: UDP-4-amino-4-deoxy-L-arabinose--oxoglutarate aminotransferase, gene arnB (ECH74115_3394), UniProt B5YX44, EC 2.6.1.87
  UDP-4-amino-4-deoxy-beta-L-arabinose + 2-oxoglutarate = UDP-beta-L-threo-pentopyranos-4-ulose + L-glutamate [RHEA:24710]
  Cofactors: pyridoxal 5'-phosphate
  Function: Catalyzes the conversion of UDP-4-keto-arabinose (UDP-Ara4O) to UDP-4-amino-4-deoxy-L-arabinose (UDP-L-Ara4N). The modified arabinose is attached to lipid A and is required for resistance to polymyxin and cationic antimicrobial peptides.
  Evidence for the pathway: by sequence model
Member: Undecaprenyl-phosphate 4-deoxy-4-formamido-L-arabinose transferase, gene arnC (ECH74115_3395), UniProt B5YX45, EC 2.4.2.53
  UDP-4-deoxy-4-formamido-beta-L-arabinose + di-trans,octa-cis-undecaprenyl phosphate = 4-deoxy-4-formamido-alpha-L-arabinopyranosyl di-trans,octa-cis-undecaprenyl phosphate + UDP [RHEA:27722]
  Location: Cell inner membrane; Multi-pass membrane protein
  Function: Catalyzes the transfer of 4-deoxy-4-formamido-L-arabinose from UDP to undecaprenyl phosphate. The modified arabinose is attached to lipid A and is required for resistance to polymyxin and cationic antimicrobial peptides.
  Evidence for the pathway: by sequence model
Member: Probable 4-deoxy-4-formamido-L-arabinose-phosphoundecaprenol deformylase ArnD, gene arnD (ECH74115_3397), UniProt B5YXP9, EC 3.5.1.n3
  4-deoxy-4-formamido-alpha-L-arabinopyranosyl di-trans,octa-cis-undecaprenyl phosphate + H2O = 4-amino-4-deoxy-alpha-L-arabinopyranosyl di-trans,octa-cis-undecaprenyl phosphate + formate [RHEA:27734]
  Evidence for the pathway: by sequence model
Member: Probable 4-amino-4-deoxy-L-arabinose-phosphoundecaprenol flippase subunit ArnE, gene arnE (ECH74115_3399), UniProt B5YXQ1
  Location: Cell inner membrane; Multi-pass membrane protein
  Function: Translocates 4-amino-4-deoxy-L-arabinose-phosphoundecaprenol (alpha-L-Ara4N-phosphoundecaprenol) from the cytoplasmic to the periplasmic side of the inner membrane.
  Evidence for the pathway: by sequence model
Member: Probable 4-amino-4-deoxy-L-arabinose-phosphoundecaprenol flippase subunit ArnF, gene arnF (ECH74115_3401), UniProt B5YXQ2
  Location: Cell inner membrane; Multi-pass membrane protein
  Function: Translocates 4-amino-4-deoxy-L-arabinose-phosphoundecaprenol (alpha-L-Ara4N-phosphoundecaprenol) from the cytoplasmic to the periplasmic side of the inner membrane.
  Evidence for the pathway: by sequence model
Member: 2-dehydro-3-deoxyphosphooctonate aldolase, gene kdsA (ECH74115_1696), UniProt B5YXN3, EC 2.5.1.55
  D-arabinose 5-phosphate + phosphoenolpyruvate + H2O = 3-deoxy-alpha-D-manno-2-octulosonate-8-phosphate + phosphate [RHEA:14053]
  Location: Cytoplasm
  Evidence for the pathway: by sequence model
Member: 3-deoxy-manno-octulosonate cytidylyltransferase, gene kdsB (ECH74115_1079), UniProt B5YT52, EC 2.7.7.38
  3-deoxy-alpha-D-manno-oct-2-ulosonate + CTP = CMP-3-deoxy-beta-D-manno-octulosonate + diphosphate [RHEA:23448]
  Location: Cytoplasm
  Function: Activates KDO (a required 8-carbon sugar) for incorporation into bacterial lipopolysaccharide in Gram-negative bacteria.
  Evidence for the pathway: by sequence model

Pathway: lipopolysaccharide biosynthesis (bacterial outer membrane biogenesis) in Escherichia coli O157:H7 (strain EC4115 / EHEC).
